Reaction: N-acetyl-beta-D-glucosaminylamine (MNXM3313) + ADP (MNXM40333) + Protein aspartate (MNXM740266) = 4-N-(N-Acetyl-D-glucosaminyl)-protein (MNXM730896) + H2O (WATER)
Not balanced or not checked.

The same reaction in each source database:
- ModelSEED: H2O + 4-N-(N-Acetyl-D-glucosaminyl)-protein = ADP + N-Acetyl-beta-D-glucosaminylamine + Peptide L-aspartate

Names: N-linked-glycopeptide-(N-acetyl-beta-D-glucosaminyl)-L-asparagine amidohydrolase; R08707_c; peptide-N(4)-(N-acetyl-beta-glucosaminyl)asparagine amidase
EC numbers: 3.5.1.52 (peptide-N(4)-(N-acetyl-beta-glucosaminyl)asparagine amidase)
Source identifiers: ModelSEED rxn31733
MetaNetX MNXR180038
